# Hmgb1
Organism: Rattus norvegicus
Protein name: High mobility group protein B1

Receptors in cell-cell communication lists:
1. Ager (Advanced glycation end product-specific receptor): listed by ConnectomeDB2025; PMID 7592757
2. Cxcr4 (C-X-C chemokine receptor type 4): listed by ConnectomeDB2025; inferred from the human pair; PMID 22370717
3. Havcr2 (Hepatitis A virus cellular receptor 2 homolog): listed by ConnectomeDB2025; inferred from the human pair; PMID 22842346
4. Itgav: listed by ConnectomeDB2025; inferred from the human pair; PMID 20826760
5. Itgb3 (Integrin beta-3): listed by ConnectomeDB2025; inferred from the human pair; PMID 20826760
6. Lrp1 (Prolow-density lipoprotein receptor-related protein 1): listed by ConnectomeDB2025; inferred from the human pair; PMID 36028175
7. Ly96: listed by ConnectomeDB2025; inferred from the human pair; PMID 25559892
8. Scara5: listed by ConnectomeDB2025; inferred from the human pair; PMID 27647835
9. Sdc1 (Syndecan-1): listed by ConnectomeDB2025; inferred from the human pair; PMID 1369684
10. Tlr2: listed by ConnectomeDB2025; inferred from the human pair; PMID 19143470
11. Tlr4 (Toll-like receptor 4): listed by ConnectomeDB2025; inferred from the human pair; PMID 20348922
12. Trem1: listed by ConnectomeDB2025; inferred from the human pair; PMID 38203798